Reactions recorded in HMDB (Homo sapiens)

4-{5-[(E)-2-[6-hydroxy-3-(3-hydroxyphenyl)-2-(4-hydroxyphenyl)-2,3-dihydro-1-benzofuran-4-yl]ethenyl]-2-phenyl-1-benzofuran-3-yl}-3-(3-hydroxyphenyl)-2-(4-hydroxyphenyl)-2,3-dihydro-1-benzofuran-6-ol = 3,4,5-trihydroxy-6-(4-{6-hydroxy-4-[(E)-2-{3-[6-hydroxy-3-(3-hydroxyphenyl)-2-(4-hydroxyphenyl)-2,3-dihydro-1-benzofuran-4-yl]-2-phenyl-1-benzofuran-5-yl}ethenyl]-3-(3-hydroxyphenyl)-2,3-dihydro-1-benzofuran-2-yl}phenoxy)oxane-2-carboxylic acid
4-{5-[(E)-2-[6-hydroxy-3-(3-hydroxyphenyl)-2-(4-hydroxyphenyl)-2,3-dihydro-1-benzofuran-4-yl]ethenyl]-2-phenyl-1-benzofuran-3-yl}-3-(3-hydroxyphenyl)-2-(4-hydroxyphenyl)-2,3-dihydro-1-benzofuran-6-ol = [3-(6-hydroxy-4-{5-[(E)-2-[6-hydroxy-3-(3-hydroxyphenyl)-2-(4-hydroxyphenyl)-2,3-dihydro-1-benzofuran-4-yl]ethenyl]-2-phenyl-1-benzofuran-3-yl}-2-(4-hydroxyphenyl)-2,3-dihydro-1-benzofuran-3-yl)phenyl]oxidanesulfonic acid
4-{5-[(E)-2-[6-hydroxy-3-(3-hydroxyphenyl)-2-(4-hydroxyphenyl)-2,3-dihydro-1-benzofuran-4-yl]ethenyl]-2-phenyl-1-benzofuran-3-yl}-3-(3-hydroxyphenyl)-2-(4-hydroxyphenyl)-2,3-dihydro-1-benzofuran-6-ol = (3-{6-hydroxy-4-[(E)-2-{3-[6-hydroxy-3-(3-hydroxyphenyl)-2-(4-hydroxyphenyl)-2,3-dihydro-1-benzofuran-4-yl]-2-phenyl-1-benzofuran-5-yl}ethenyl]-2-(4-hydroxyphenyl)-2,3-dihydro-1-benzofuran-3-yl}phenyl)oxidanesulfonic acid
4-{5-[(E)-2-[6-hydroxy-3-(3-hydroxyphenyl)-2-(4-hydroxyphenyl)-2,3-dihydro-1-benzofuran-4-yl]ethenyl]-2-(4-hydroxyphenyl)-1-benzofuran-3-yl}-3-(3-hydroxyphenyl)-2-phenyl-2,3-dihydro-1-benzofuran-6-ol = 3,4,5-trihydroxy-6-({4-[(E)-2-{3-[6-hydroxy-3-(3-hydroxyphenyl)-2-phenyl-2,3-dihydro-1-benzofuran-4-yl]-2-(4-hydroxyphenyl)-1-benzofuran-5-yl}ethenyl]-3-(3-hydroxyphenyl)-2-(4-hydroxyphenyl)-2,3-dihydro-1-benzofuran-6-yl}oxy)oxane-2-carboxylic acid
4-{5-[(E)-2-[6-hydroxy-3-(3-hydroxyphenyl)-2-(4-hydroxyphenyl)-2,3-dihydro-1-benzofuran-4-yl]ethenyl]-2-(4-hydroxyphenyl)-1-benzofuran-3-yl}-3-(3-hydroxyphenyl)-2-phenyl-2,3-dihydro-1-benzofuran-6-ol = 3,4,5-trihydroxy-6-(4-{5-[(E)-2-[6-hydroxy-3-(3-hydroxyphenyl)-2-(4-hydroxyphenyl)-2,3-dihydro-1-benzofuran-4-yl]ethenyl]-3-[6-hydroxy-3-(3-hydroxyphenyl)-2-phenyl-2,3-dihydro-1-benzofuran-4-yl]-1-benzofuran-2-yl}phenoxy)oxane-2-carboxylic acid
4-{5-[(E)-2-[6-hydroxy-3-(3-hydroxyphenyl)-2-(4-hydroxyphenyl)-2,3-dihydro-1-benzofuran-4-yl]ethenyl]-2-(4-hydroxyphenyl)-1-benzofuran-3-yl}-3-(3-hydroxyphenyl)-2-phenyl-2,3-dihydro-1-benzofuran-6-ol = 3,4,5-trihydroxy-6-[3-(6-hydroxy-4-{5-[(E)-2-[6-hydroxy-3-(3-hydroxyphenyl)-2-(4-hydroxyphenyl)-2,3-dihydro-1-benzofuran-4-yl]ethenyl]-2-(4-hydroxyphenyl)-1-benzofuran-3-yl}-2-phenyl-2,3-dihydro-1-benzofuran-3-yl)phenoxy]oxane-2-carboxylic acid
4-{5-[(E)-2-[6-hydroxy-3-(3-hydroxyphenyl)-2-(4-hydroxyphenyl)-2,3-dihydro-1-benzofuran-4-yl]ethenyl]-2-(4-hydroxyphenyl)-1-benzofuran-3-yl}-3-(3-hydroxyphenyl)-2-phenyl-2,3-dihydro-1-benzofuran-6-ol = 3,4,5-trihydroxy-6-[(4-{5-[(E)-2-[6-hydroxy-3-(3-hydroxyphenyl)-2-(4-hydroxyphenyl)-2,3-dihydro-1-benzofuran-4-yl]ethenyl]-2-(4-hydroxyphenyl)-1-benzofuran-3-yl}-3-(3-hydroxyphenyl)-2-phenyl-2,3-dihydro-1-benzofuran-6-yl)oxy]oxane-2-carboxylic acid
4-{5-[(E)-2-[6-hydroxy-3-(3-hydroxyphenyl)-2-(4-hydroxyphenyl)-2,3-dihydro-1-benzofuran-4-yl]ethenyl]-2-(4-hydroxyphenyl)-1-benzofuran-3-yl}-3-(3-hydroxyphenyl)-2-phenyl-2,3-dihydro-1-benzofuran-6-ol = 3,4,5-trihydroxy-6-(3-{6-hydroxy-4-[(E)-2-{3-[6-hydroxy-3-(3-hydroxyphenyl)-2-phenyl-2,3-dihydro-1-benzofuran-4-yl]-2-(4-hydroxyphenyl)-1-benzofuran-5-yl}ethenyl]-2-(4-hydroxyphenyl)-2,3-dihydro-1-benzofuran-3-yl}phenoxy)oxane-2-carboxylic acid
4-{5-[(E)-2-[6-hydroxy-3-(3-hydroxyphenyl)-2-(4-hydroxyphenyl)-2,3-dihydro-1-benzofuran-4-yl]ethenyl]-2-(4-hydroxyphenyl)-1-benzofuran-3-yl}-3-(3-hydroxyphenyl)-2-phenyl-2,3-dihydro-1-benzofuran-6-ol = 3,4,5-trihydroxy-6-(4-{6-hydroxy-4-[(E)-2-{3-[6-hydroxy-3-(3-hydroxyphenyl)-2-phenyl-2,3-dihydro-1-benzofuran-4-yl]-2-(4-hydroxyphenyl)-1-benzofuran-5-yl}ethenyl]-3-(3-hydroxyphenyl)-2,3-dihydro-1-benzofuran-2-yl}phenoxy)oxane-2-carboxylic acid
4-{5-[(E)-2-[6-hydroxy-3-(3-hydroxyphenyl)-2-(4-hydroxyphenyl)-2,3-dihydro-1-benzofuran-4-yl]ethenyl]-2-(4-hydroxyphenyl)-1-benzofuran-3-yl}-3-(3-hydroxyphenyl)-2-phenyl-2,3-dihydro-1-benzofuran-6-ol = [3-(6-hydroxy-4-{5-[(E)-2-[6-hydroxy-3-(3-hydroxyphenyl)-2-(4-hydroxyphenyl)-2,3-dihydro-1-benzofuran-4-yl]ethenyl]-2-(4-hydroxyphenyl)-1-benzofuran-3-yl}-2-phenyl-2,3-dihydro-1-benzofuran-3-yl)phenyl]oxidanesulfonic acid
4-{5-[(E)-2-[6-hydroxy-3-(3-hydroxyphenyl)-2-(4-hydroxyphenyl)-2,3-dihydro-1-benzofuran-4-yl]ethenyl]-2-(4-hydroxyphenyl)-1-benzofuran-3-yl}-3-(3-hydroxyphenyl)-2-phenyl-2,3-dihydro-1-benzofuran-6-ol = (3-{6-hydroxy-4-[(E)-2-{3-[6-hydroxy-3-(3-hydroxyphenyl)-2-phenyl-2,3-dihydro-1-benzofuran-4-yl]-2-(4-hydroxyphenyl)-1-benzofuran-5-yl}ethenyl]-2-(4-hydroxyphenyl)-2,3-dihydro-1-benzofuran-3-yl}phenyl)oxidanesulfonic acid
4-{5-[(E)-2-[6-hydroxy-3-(3-hydroxyphenyl)-2-phenyl-2,3-dihydro-1-benzofuran-4-yl]ethenyl]-2-(4-hydroxyphenyl)-1-benzofuran-3-yl}-3-(3-hydroxyphenyl)-2-(4-hydroxyphenyl)-2,3-dihydro-1-benzofuran-6-ol = 3,4,5-trihydroxy-6-({4-[(E)-2-{3-[6-hydroxy-3-(3-hydroxyphenyl)-2-(4-hydroxyphenyl)-2,3-dihydro-1-benzofuran-4-yl]-2-(4-hydroxyphenyl)-1-benzofuran-5-yl}ethenyl]-3-(3-hydroxyphenyl)-2-phenyl-2,3-dihydro-1-benzofuran-6-yl}oxy)oxane-2-carboxylic acid
4-{5-[(E)-2-[6-hydroxy-3-(3-hydroxyphenyl)-2-phenyl-2,3-dihydro-1-benzofuran-4-yl]ethenyl]-2-(4-hydroxyphenyl)-1-benzofuran-3-yl}-3-(3-hydroxyphenyl)-2-(4-hydroxyphenyl)-2,3-dihydro-1-benzofuran-6-ol = 3,4,5-trihydroxy-6-(4-{3-[6-hydroxy-3-(3-hydroxyphenyl)-2-(4-hydroxyphenyl)-2,3-dihydro-1-benzofuran-4-yl]-5-[(E)-2-[6-hydroxy-3-(3-hydroxyphenyl)-2-phenyl-2,3-dihydro-1-benzofuran-4-yl]ethenyl]-1-benzofuran-2-yl}phenoxy)oxane-2-carboxylic acid
4-{5-[(E)-2-[6-hydroxy-3-(3-hydroxyphenyl)-2-phenyl-2,3-dihydro-1-benzofuran-4-yl]ethenyl]-2-(4-hydroxyphenyl)-1-benzofuran-3-yl}-3-(3-hydroxyphenyl)-2-(4-hydroxyphenyl)-2,3-dihydro-1-benzofuran-6-ol = 3,4,5-trihydroxy-6-[3-(6-hydroxy-4-{5-[(E)-2-[6-hydroxy-3-(3-hydroxyphenyl)-2-phenyl-2,3-dihydro-1-benzofuran-4-yl]ethenyl]-2-(4-hydroxyphenyl)-1-benzofuran-3-yl}-2-(4-hydroxyphenyl)-2,3-dihydro-1-benzofuran-3-yl)phenoxy]oxane-2-carboxylic acid
4-{5-[(E)-2-[6-hydroxy-3-(3-hydroxyphenyl)-2-phenyl-2,3-dihydro-1-benzofuran-4-yl]ethenyl]-2-(4-hydroxyphenyl)-1-benzofuran-3-yl}-3-(3-hydroxyphenyl)-2-(4-hydroxyphenyl)-2,3-dihydro-1-benzofuran-6-ol = 3,4,5-trihydroxy-6-[4-(6-hydroxy-4-{5-[(E)-2-[6-hydroxy-3-(3-hydroxyphenyl)-2-phenyl-2,3-dihydro-1-benzofuran-4-yl]ethenyl]-2-(4-hydroxyphenyl)-1-benzofuran-3-yl}-3-(3-hydroxyphenyl)-2,3-dihydro-1-benzofuran-2-yl)phenoxy]oxane-2-carboxylic acid
4-{5-[(E)-2-[6-hydroxy-3-(3-hydroxyphenyl)-2-phenyl-2,3-dihydro-1-benzofuran-4-yl]ethenyl]-2-(4-hydroxyphenyl)-1-benzofuran-3-yl}-3-(3-hydroxyphenyl)-2-(4-hydroxyphenyl)-2,3-dihydro-1-benzofuran-6-ol = 3,4,5-trihydroxy-6-[(4-{5-[(E)-2-[6-hydroxy-3-(3-hydroxyphenyl)-2-phenyl-2,3-dihydro-1-benzofuran-4-yl]ethenyl]-2-(4-hydroxyphenyl)-1-benzofuran-3-yl}-3-(3-hydroxyphenyl)-2-(4-hydroxyphenyl)-2,3-dihydro-1-benzofuran-6-yl)oxy]oxane-2-carboxylic acid
4-{5-[(E)-2-[6-hydroxy-3-(3-hydroxyphenyl)-2-phenyl-2,3-dihydro-1-benzofuran-4-yl]ethenyl]-2-(4-hydroxyphenyl)-1-benzofuran-3-yl}-3-(3-hydroxyphenyl)-2-(4-hydroxyphenyl)-2,3-dihydro-1-benzofuran-6-ol = 3,4,5-trihydroxy-6-(3-{6-hydroxy-4-[(E)-2-{3-[6-hydroxy-3-(3-hydroxyphenyl)-2-(4-hydroxyphenyl)-2,3-dihydro-1-benzofuran-4-yl]-2-(4-hydroxyphenyl)-1-benzofuran-5-yl}ethenyl]-2-phenyl-2,3-dihydro-1-benzofuran-3-yl}phenoxy)oxane-2-carboxylic acid
4-{5-[(E)-2-[6-hydroxy-3-(3-hydroxyphenyl)-2-phenyl-2,3-dihydro-1-benzofuran-4-yl]ethenyl]-2-(4-hydroxyphenyl)-1-benzofuran-3-yl}-3-(3-hydroxyphenyl)-2-(4-hydroxyphenyl)-2,3-dihydro-1-benzofuran-6-ol = [3-(6-hydroxy-4-{5-[(E)-2-[6-hydroxy-3-(3-hydroxyphenyl)-2-phenyl-2,3-dihydro-1-benzofuran-4-yl]ethenyl]-2-(4-hydroxyphenyl)-1-benzofuran-3-yl}-2-(4-hydroxyphenyl)-2,3-dihydro-1-benzofuran-3-yl)phenyl]oxidanesulfonic acid
4-{5-[(E)-2-[6-hydroxy-3-(3-hydroxyphenyl)-2-phenyl-2,3-dihydro-1-benzofuran-4-yl]ethenyl]-2-(4-hydroxyphenyl)-1-benzofuran-3-yl}-3-(3-hydroxyphenyl)-2-(4-hydroxyphenyl)-2,3-dihydro-1-benzofuran-6-ol = (3-{6-hydroxy-4-[(E)-2-{3-[6-hydroxy-3-(3-hydroxyphenyl)-2-(4-hydroxyphenyl)-2,3-dihydro-1-benzofuran-4-yl]-2-(4-hydroxyphenyl)-1-benzofuran-5-yl}ethenyl]-2-phenyl-2,3-dihydro-1-benzofuran-3-yl}phenyl)oxidanesulfonic acid
5-{6-hydroxy-4-[(E)-2-{3-[6-hydroxy-3-(3-hydroxyphenyl)-2-phenyl-2,3-dihydro-1-benzofuran-4-yl]-2-phenyl-1-benzofuran-5-yl}ethenyl]-2-(4-hydroxyphenyl)-2,3-dihydro-1-benzofuran-3-yl}benzene-1,3-diol = 6-{[3-(3,5-dihydroxyphenyl)-4-[(E)-2-{3-[6-hydroxy-3-(3-hydroxyphenyl)-2-phenyl-2,3-dihydro-1-benzofuran-4-yl]-2-phenyl-1-benzofuran-5-yl}ethenyl]-2-(4-hydroxyphenyl)-2,3-dihydro-1-benzofuran-6-yl]oxy}-3,4,5-trihydroxyoxane-2-carboxylic acid
5-{6-hydroxy-4-[(E)-2-{3-[6-hydroxy-3-(3-hydroxyphenyl)-2-phenyl-2,3-dihydro-1-benzofuran-4-yl]-2-phenyl-1-benzofuran-5-yl}ethenyl]-2-(4-hydroxyphenyl)-2,3-dihydro-1-benzofuran-3-yl}benzene-1,3-diol = 6-[3-(4-{5-[(E)-2-[3-(3,5-dihydroxyphenyl)-6-hydroxy-2-(4-hydroxyphenyl)-2,3-dihydro-1-benzofuran-4-yl]ethenyl]-2-phenyl-1-benzofuran-3-yl}-6-hydroxy-2-phenyl-2,3-dihydro-1-benzofuran-3-yl)phenoxy]-3,4,5-trihydroxyoxane-2-carboxylic acid
5-{6-hydroxy-4-[(E)-2-{3-[6-hydroxy-3-(3-hydroxyphenyl)-2-phenyl-2,3-dihydro-1-benzofuran-4-yl]-2-phenyl-1-benzofuran-5-yl}ethenyl]-2-(4-hydroxyphenyl)-2,3-dihydro-1-benzofuran-3-yl}benzene-1,3-diol = 6-{[4-(5-{2-[3-(3,5-dihydroxyphenyl)-6-hydroxy-2-(4-hydroxyphenyl)-2,3-dihydro-1-benzofuran-4-yl]ethenyl}-2-phenyl-1-benzofuran-3-yl)-3-(3-hydroxyphenyl)-2-phenyl-2,3-dihydro-1-benzofuran-6-yl]oxy}-3,4,5-trihydroxyoxane-2-carboxylic acid
5-{6-hydroxy-4-[(E)-2-{3-[6-hydroxy-3-(3-hydroxyphenyl)-2-phenyl-2,3-dihydro-1-benzofuran-4-yl]-2-phenyl-1-benzofuran-5-yl}ethenyl]-2-(4-hydroxyphenyl)-2,3-dihydro-1-benzofuran-3-yl}benzene-1,3-diol = 3,4,5-trihydroxy-6-(3-hydroxy-5-{6-hydroxy-4-[(E)-2-{3-[6-hydroxy-3-(3-hydroxyphenyl)-2-phenyl-2,3-dihydro-1-benzofuran-4-yl]-2-phenyl-1-benzofuran-5-yl}ethenyl]-2-(4-hydroxyphenyl)-2,3-dihydro-1-benzofuran-3-yl}phenoxy)oxane-2-carboxylic acid
5-{6-hydroxy-4-[(E)-2-{3-[6-hydroxy-3-(3-hydroxyphenyl)-2-phenyl-2,3-dihydro-1-benzofuran-4-yl]-2-phenyl-1-benzofuran-5-yl}ethenyl]-2-(4-hydroxyphenyl)-2,3-dihydro-1-benzofuran-3-yl}benzene-1,3-diol = 6-{4-[3-(3,5-dihydroxyphenyl)-6-hydroxy-4-[(E)-2-{3-[6-hydroxy-3-(3-hydroxyphenyl)-2-phenyl-2,3-dihydro-1-benzofuran-4-yl]-2-phenyl-1-benzofuran-5-yl}ethenyl]-2,3-dihydro-1-benzofuran-2-yl]phenoxy}-3,4,5-trihydroxyoxane-2-carboxylic acid
5-{6-hydroxy-4-[(E)-2-{3-[6-hydroxy-3-(3-hydroxyphenyl)-2-(4-hydroxyphenyl)-2,3-dihydro-1-benzofuran-4-yl]-2-phenyl-1-benzofuran-5-yl}ethenyl]-2-phenyl-2,3-dihydro-1-benzofuran-3-yl}benzene-1,3-diol = 6-{[3-(3,5-dihydroxyphenyl)-4-[(E)-2-{3-[6-hydroxy-3-(3-hydroxyphenyl)-2-(4-hydroxyphenyl)-2,3-dihydro-1-benzofuran-4-yl]-2-phenyl-1-benzofuran-5-yl}ethenyl]-2-phenyl-2,3-dihydro-1-benzofuran-6-yl]oxy}-3,4,5-trihydroxyoxane-2-carboxylic acid
5-{6-hydroxy-4-[(E)-2-{3-[6-hydroxy-3-(3-hydroxyphenyl)-2-(4-hydroxyphenyl)-2,3-dihydro-1-benzofuran-4-yl]-2-phenyl-1-benzofuran-5-yl}ethenyl]-2-phenyl-2,3-dihydro-1-benzofuran-3-yl}benzene-1,3-diol = 6-[3-(4-{5-[(E)-2-[3-(3,5-dihydroxyphenyl)-6-hydroxy-2-phenyl-2,3-dihydro-1-benzofuran-4-yl]ethenyl]-2-phenyl-1-benzofuran-3-yl}-6-hydroxy-2-(4-hydroxyphenyl)-2,3-dihydro-1-benzofuran-3-yl)phenoxy]-3,4,5-trihydroxyoxane-2-carboxylic acid
5-{6-hydroxy-4-[(E)-2-{3-[6-hydroxy-3-(3-hydroxyphenyl)-2-(4-hydroxyphenyl)-2,3-dihydro-1-benzofuran-4-yl]-2-phenyl-1-benzofuran-5-yl}ethenyl]-2-phenyl-2,3-dihydro-1-benzofuran-3-yl}benzene-1,3-diol = 6-[4-(4-{5-[(E)-2-[3-(3,5-dihydroxyphenyl)-6-hydroxy-2-phenyl-2,3-dihydro-1-benzofuran-4-yl]ethenyl]-2-phenyl-1-benzofuran-3-yl}-6-hydroxy-3-(3-hydroxyphenyl)-2,3-dihydro-1-benzofuran-2-yl)phenoxy]-3,4,5-trihydroxyoxane-2-carboxylic acid
5-{6-hydroxy-4-[(E)-2-{3-[6-hydroxy-3-(3-hydroxyphenyl)-2-(4-hydroxyphenyl)-2,3-dihydro-1-benzofuran-4-yl]-2-phenyl-1-benzofuran-5-yl}ethenyl]-2-phenyl-2,3-dihydro-1-benzofuran-3-yl}benzene-1,3-diol = 6-{[4-(5-{2-[3-(3,5-dihydroxyphenyl)-6-hydroxy-2-phenyl-2,3-dihydro-1-benzofuran-4-yl]ethenyl}-2-phenyl-1-benzofuran-3-yl)-3-(3-hydroxyphenyl)-2-(4-hydroxyphenyl)-2,3-dihydro-1-benzofuran-6-yl]oxy}-3,4,5-trihydroxyoxane-2-carboxylic acid
5-{6-hydroxy-4-[(E)-2-{3-[6-hydroxy-3-(3-hydroxyphenyl)-2-(4-hydroxyphenyl)-2,3-dihydro-1-benzofuran-4-yl]-2-phenyl-1-benzofuran-5-yl}ethenyl]-2-phenyl-2,3-dihydro-1-benzofuran-3-yl}benzene-1,3-diol = 3,4,5-trihydroxy-6-(3-hydroxy-5-{6-hydroxy-4-[(E)-2-{3-[6-hydroxy-3-(3-hydroxyphenyl)-2-(4-hydroxyphenyl)-2,3-dihydro-1-benzofuran-4-yl]-2-phenyl-1-benzofuran-5-yl}ethenyl]-2-phenyl-2,3-dihydro-1-benzofuran-3-yl}phenoxy)oxane-2-carboxylic acid
5-{6-hydroxy-4-[(E)-2-{3-[6-hydroxy-3-(3-hydroxyphenyl)-2-(4-hydroxyphenyl)-2,3-dihydro-1-benzofuran-4-yl]-2-phenyl-1-benzofuran-5-yl}ethenyl]-2-phenyl-2,3-dihydro-1-benzofuran-3-yl}benzene-1,3-diol = [3-(4-{5-[(E)-2-[3-(3,5-dihydroxyphenyl)-6-hydroxy-2-phenyl-2,3-dihydro-1-benzofuran-4-yl]ethenyl]-2-phenyl-1-benzofuran-3-yl}-6-hydroxy-2-(4-hydroxyphenyl)-2,3-dihydro-1-benzofuran-3-yl)phenyl]oxidanesulfonic acid
5-{6-hydroxy-4-[(E)-2-{3-[6-hydroxy-3-(3-hydroxyphenyl)-2-phenyl-2,3-dihydro-1-benzofuran-4-yl]-2-(4-hydroxyphenyl)-1-benzofuran-5-yl}ethenyl]-2-phenyl-2,3-dihydro-1-benzofuran-3-yl}benzene-1,3-diol = 6-{[3-(3,5-dihydroxyphenyl)-4-[(E)-2-{3-[6-hydroxy-3-(3-hydroxyphenyl)-2-phenyl-2,3-dihydro-1-benzofuran-4-yl]-2-(4-hydroxyphenyl)-1-benzofuran-5-yl}ethenyl]-2-phenyl-2,3-dihydro-1-benzofuran-6-yl]oxy}-3,4,5-trihydroxyoxane-2-carboxylic acid
5-{6-hydroxy-4-[(E)-2-{3-[6-hydroxy-3-(3-hydroxyphenyl)-2-phenyl-2,3-dihydro-1-benzofuran-4-yl]-2-(4-hydroxyphenyl)-1-benzofuran-5-yl}ethenyl]-2-phenyl-2,3-dihydro-1-benzofuran-3-yl}benzene-1,3-diol = 6-(4-{5-[(E)-2-[3-(3,5-dihydroxyphenyl)-6-hydroxy-2-phenyl-2,3-dihydro-1-benzofuran-4-yl]ethenyl]-3-[6-hydroxy-3-(3-hydroxyphenyl)-2-phenyl-2,3-dihydro-1-benzofuran-4-yl]-1-benzofuran-2-yl}phenoxy)-3,4,5-trihydroxyoxane-2-carboxylic acid
5-{6-hydroxy-4-[(E)-2-{3-[6-hydroxy-3-(3-hydroxyphenyl)-2-phenyl-2,3-dihydro-1-benzofuran-4-yl]-2-(4-hydroxyphenyl)-1-benzofuran-5-yl}ethenyl]-2-phenyl-2,3-dihydro-1-benzofuran-3-yl}benzene-1,3-diol = 6-[3-(4-{5-[(E)-2-[3-(3,5-dihydroxyphenyl)-6-hydroxy-2-phenyl-2,3-dihydro-1-benzofuran-4-yl]ethenyl]-2-(4-hydroxyphenyl)-1-benzofuran-3-yl}-6-hydroxy-2-phenyl-2,3-dihydro-1-benzofuran-3-yl)phenoxy]-3,4,5-trihydroxyoxane-2-carboxylic acid
5-{6-hydroxy-4-[(E)-2-{3-[6-hydroxy-3-(3-hydroxyphenyl)-2-phenyl-2,3-dihydro-1-benzofuran-4-yl]-2-(4-hydroxyphenyl)-1-benzofuran-5-yl}ethenyl]-2-phenyl-2,3-dihydro-1-benzofuran-3-yl}benzene-1,3-diol = 6-[(4-{5-[(E)-2-[3-(3,5-dihydroxyphenyl)-6-hydroxy-2-phenyl-2,3-dihydro-1-benzofuran-4-yl]ethenyl]-2-(4-hydroxyphenyl)-1-benzofuran-3-yl}-3-(3-hydroxyphenyl)-2-phenyl-2,3-dihydro-1-benzofuran-6-yl)oxy]-3,4,5-trihydroxyoxane-2-carboxylic acid
5-{6-hydroxy-4-[(E)-2-{3-[6-hydroxy-3-(3-hydroxyphenyl)-2-phenyl-2,3-dihydro-1-benzofuran-4-yl]-2-(4-hydroxyphenyl)-1-benzofuran-5-yl}ethenyl]-2-phenyl-2,3-dihydro-1-benzofuran-3-yl}benzene-1,3-diol = 3,4,5-trihydroxy-6-(3-hydroxy-5-{6-hydroxy-4-[(E)-2-{3-[6-hydroxy-3-(3-hydroxyphenyl)-2-phenyl-2,3-dihydro-1-benzofuran-4-yl]-2-(4-hydroxyphenyl)-1-benzofuran-5-yl}ethenyl]-2-phenyl-2,3-dihydro-1-benzofuran-3-yl}phenoxy)oxane-2-carboxylic acid
5-{6-hydroxy-4-[(E)-2-{3-[6-hydroxy-3-(3-hydroxyphenyl)-2-phenyl-2,3-dihydro-1-benzofuran-4-yl]-2-(4-hydroxyphenyl)-1-benzofuran-5-yl}ethenyl]-2-phenyl-2,3-dihydro-1-benzofuran-3-yl}benzene-1,3-diol = [3-(4-{5-[(E)-2-[3-(3,5-dihydroxyphenyl)-6-hydroxy-2-phenyl-2,3-dihydro-1-benzofuran-4-yl]ethenyl]-2-(4-hydroxyphenyl)-1-benzofuran-3-yl}-6-hydroxy-2-phenyl-2,3-dihydro-1-benzofuran-3-yl)phenyl]oxidanesulfonic acid
5-(6-hydroxy-4-{5-[(E)-2-[6-hydroxy-3-(3-hydroxyphenyl)-2-(4-hydroxyphenyl)-2,3-dihydro-1-benzofuran-4-yl]ethenyl]-2-phenyl-1-benzofuran-3-yl}-2-phenyl-2,3-dihydro-1-benzofuran-3-yl)benzene-1,3-diol = 6-({4-[(E)-2-{3-[3-(3,5-dihydroxyphenyl)-6-hydroxy-2-phenyl-2,3-dihydro-1-benzofuran-4-yl]-2-phenyl-1-benzofuran-5-yl}ethenyl]-3-(3-hydroxyphenyl)-2-(4-hydroxyphenyl)-2,3-dihydro-1-benzofuran-6-yl}oxy)-3,4,5-trihydroxyoxane-2-carboxylic acid
5-(6-hydroxy-4-{5-[(E)-2-[6-hydroxy-3-(3-hydroxyphenyl)-2-(4-hydroxyphenyl)-2,3-dihydro-1-benzofuran-4-yl]ethenyl]-2-phenyl-1-benzofuran-3-yl}-2-phenyl-2,3-dihydro-1-benzofuran-3-yl)benzene-1,3-diol = 3,4,5-trihydroxy-6-[3-hydroxy-5-(6-hydroxy-4-{5-[(E)-2-[6-hydroxy-3-(3-hydroxyphenyl)-2-(4-hydroxyphenyl)-2,3-dihydro-1-benzofuran-4-yl]ethenyl]-2-phenyl-1-benzofuran-3-yl}-2-phenyl-2,3-dihydro-1-benzofuran-3-yl)phenoxy]oxane-2-carboxylic acid
5-(6-hydroxy-4-{5-[(E)-2-[6-hydroxy-3-(3-hydroxyphenyl)-2-(4-hydroxyphenyl)-2,3-dihydro-1-benzofuran-4-yl]ethenyl]-2-phenyl-1-benzofuran-3-yl}-2-phenyl-2,3-dihydro-1-benzofuran-3-yl)benzene-1,3-diol = 6-{[3-(3,5-dihydroxyphenyl)-4-(5-{2-[6-hydroxy-3-(3-hydroxyphenyl)-2-(4-hydroxyphenyl)-2,3-dihydro-1-benzofuran-4-yl]ethenyl}-2-phenyl-1-benzofuran-3-yl)-2-phenyl-2,3-dihydro-1-benzofuran-6-yl]oxy}-3,4,5-trihydroxyoxane-2-carboxylic acid
5-(6-hydroxy-4-{5-[(E)-2-[6-hydroxy-3-(3-hydroxyphenyl)-2-(4-hydroxyphenyl)-2,3-dihydro-1-benzofuran-4-yl]ethenyl]-2-phenyl-1-benzofuran-3-yl}-2-phenyl-2,3-dihydro-1-benzofuran-3-yl)benzene-1,3-diol = 6-(3-{4-[(E)-2-{3-[3-(3,5-dihydroxyphenyl)-6-hydroxy-2-phenyl-2,3-dihydro-1-benzofuran-4-yl]-2-phenyl-1-benzofuran-5-yl}ethenyl]-6-hydroxy-2-(4-hydroxyphenyl)-2,3-dihydro-1-benzofuran-3-yl}phenoxy)-3,4,5-trihydroxyoxane-2-carboxylic acid
5-(6-hydroxy-4-{5-[(E)-2-[6-hydroxy-3-(3-hydroxyphenyl)-2-(4-hydroxyphenyl)-2,3-dihydro-1-benzofuran-4-yl]ethenyl]-2-phenyl-1-benzofuran-3-yl}-2-phenyl-2,3-dihydro-1-benzofuran-3-yl)benzene-1,3-diol = 6-(4-{4-[(E)-2-{3-[3-(3,5-dihydroxyphenyl)-6-hydroxy-2-phenyl-2,3-dihydro-1-benzofuran-4-yl]-2-phenyl-1-benzofuran-5-yl}ethenyl]-6-hydroxy-3-(3-hydroxyphenyl)-2,3-dihydro-1-benzofuran-2-yl}phenoxy)-3,4,5-trihydroxyoxane-2-carboxylic acid
5-(6-hydroxy-4-{5-[(E)-2-[6-hydroxy-3-(3-hydroxyphenyl)-2-(4-hydroxyphenyl)-2,3-dihydro-1-benzofuran-4-yl]ethenyl]-2-phenyl-1-benzofuran-3-yl}-2-phenyl-2,3-dihydro-1-benzofuran-3-yl)benzene-1,3-diol = (3-{4-[(E)-2-{3-[3-(3,5-dihydroxyphenyl)-6-hydroxy-2-phenyl-2,3-dihydro-1-benzofuran-4-yl]-2-phenyl-1-benzofuran-5-yl}ethenyl]-6-hydroxy-2-(4-hydroxyphenyl)-2,3-dihydro-1-benzofuran-3-yl}phenyl)oxidanesulfonic acid
5-(6-hydroxy-4-{5-[(E)-2-[6-hydroxy-3-(3-hydroxyphenyl)-2-phenyl-2,3-dihydro-1-benzofuran-4-yl]ethenyl]-2-phenyl-1-benzofuran-3-yl}-2-(4-hydroxyphenyl)-2,3-dihydro-1-benzofuran-3-yl)benzene-1,3-diol = 6-({4-[(E)-2-{3-[3-(3,5-dihydroxyphenyl)-6-hydroxy-2-(4-hydroxyphenyl)-2,3-dihydro-1-benzofuran-4-yl]-2-phenyl-1-benzofuran-5-yl}ethenyl]-3-(3-hydroxyphenyl)-2-phenyl-2,3-dihydro-1-benzofuran-6-yl}oxy)-3,4,5-trihydroxyoxane-2-carboxylic acid
5-(6-hydroxy-4-{5-[(E)-2-[6-hydroxy-3-(3-hydroxyphenyl)-2-phenyl-2,3-dihydro-1-benzofuran-4-yl]ethenyl]-2-phenyl-1-benzofuran-3-yl}-2-(4-hydroxyphenyl)-2,3-dihydro-1-benzofuran-3-yl)benzene-1,3-diol = 3,4,5-trihydroxy-6-[3-hydroxy-5-(6-hydroxy-4-{5-[(E)-2-[6-hydroxy-3-(3-hydroxyphenyl)-2-phenyl-2,3-dihydro-1-benzofuran-4-yl]ethenyl]-2-phenyl-1-benzofuran-3-yl}-2-(4-hydroxyphenyl)-2,3-dihydro-1-benzofuran-3-yl)phenoxy]oxane-2-carboxylic acid
5-(6-hydroxy-4-{5-[(E)-2-[6-hydroxy-3-(3-hydroxyphenyl)-2-phenyl-2,3-dihydro-1-benzofuran-4-yl]ethenyl]-2-phenyl-1-benzofuran-3-yl}-2-(4-hydroxyphenyl)-2,3-dihydro-1-benzofuran-3-yl)benzene-1,3-diol = 6-{4-[3-(3,5-dihydroxyphenyl)-6-hydroxy-4-{5-[(E)-2-[6-hydroxy-3-(3-hydroxyphenyl)-2-phenyl-2,3-dihydro-1-benzofuran-4-yl]ethenyl]-2-phenyl-1-benzofuran-3-yl}-2,3-dihydro-1-benzofuran-2-yl]phenoxy}-3,4,5-trihydroxyoxane-2-carboxylic acid
5-(6-hydroxy-4-{5-[(E)-2-[6-hydroxy-3-(3-hydroxyphenyl)-2-phenyl-2,3-dihydro-1-benzofuran-4-yl]ethenyl]-2-phenyl-1-benzofuran-3-yl}-2-(4-hydroxyphenyl)-2,3-dihydro-1-benzofuran-3-yl)benzene-1,3-diol = 6-{[3-(3,5-dihydroxyphenyl)-4-(5-{2-[6-hydroxy-3-(3-hydroxyphenyl)-2-phenyl-2,3-dihydro-1-benzofuran-4-yl]ethenyl}-2-phenyl-1-benzofuran-3-yl)-2-(4-hydroxyphenyl)-2,3-dihydro-1-benzofuran-6-yl]oxy}-3,4,5-trihydroxyoxane-2-carboxylic acid
5-(6-hydroxy-4-{5-[(E)-2-[6-hydroxy-3-(3-hydroxyphenyl)-2-phenyl-2,3-dihydro-1-benzofuran-4-yl]ethenyl]-2-phenyl-1-benzofuran-3-yl}-2-(4-hydroxyphenyl)-2,3-dihydro-1-benzofuran-3-yl)benzene-1,3-diol = 6-(3-{4-[(E)-2-{3-[3-(3,5-dihydroxyphenyl)-6-hydroxy-2-(4-hydroxyphenyl)-2,3-dihydro-1-benzofuran-4-yl]-2-phenyl-1-benzofuran-5-yl}ethenyl]-6-hydroxy-2-phenyl-2,3-dihydro-1-benzofuran-3-yl}phenoxy)-3,4,5-trihydroxyoxane-2-carboxylic acid
5-(6-hydroxy-4-{5-[(E)-2-[6-hydroxy-3-(3-hydroxyphenyl)-2-phenyl-2,3-dihydro-1-benzofuran-4-yl]ethenyl]-2-phenyl-1-benzofuran-3-yl}-2-(4-hydroxyphenyl)-2,3-dihydro-1-benzofuran-3-yl)benzene-1,3-diol = (3-{4-[(E)-2-{3-[3-(3,5-dihydroxyphenyl)-6-hydroxy-2-(4-hydroxyphenyl)-2,3-dihydro-1-benzofuran-4-yl]-2-phenyl-1-benzofuran-5-yl}ethenyl]-6-hydroxy-2-phenyl-2,3-dihydro-1-benzofuran-3-yl}phenyl)oxidanesulfonic acid
5-(6-hydroxy-4-{5-[(E)-2-[6-hydroxy-3-(3-hydroxyphenyl)-2-phenyl-2,3-dihydro-1-benzofuran-4-yl]ethenyl]-2-(4-hydroxyphenyl)-1-benzofuran-3-yl}-2-phenyl-2,3-dihydro-1-benzofuran-3-yl)benzene-1,3-diol = 6-({4-[(E)-2-{3-[3-(3,5-dihydroxyphenyl)-6-hydroxy-2-phenyl-2,3-dihydro-1-benzofuran-4-yl]-2-(4-hydroxyphenyl)-1-benzofuran-5-yl}ethenyl]-3-(3-hydroxyphenyl)-2-phenyl-2,3-dihydro-1-benzofuran-6-yl}oxy)-3,4,5-trihydroxyoxane-2-carboxylic acid
5-(6-hydroxy-4-{5-[(E)-2-[6-hydroxy-3-(3-hydroxyphenyl)-2-phenyl-2,3-dihydro-1-benzofuran-4-yl]ethenyl]-2-(4-hydroxyphenyl)-1-benzofuran-3-yl}-2-phenyl-2,3-dihydro-1-benzofuran-3-yl)benzene-1,3-diol = 6-(4-{3-[3-(3,5-dihydroxyphenyl)-6-hydroxy-2-phenyl-2,3-dihydro-1-benzofuran-4-yl]-5-[(E)-2-[6-hydroxy-3-(3-hydroxyphenyl)-2-phenyl-2,3-dihydro-1-benzofuran-4-yl]ethenyl]-1-benzofuran-2-yl}phenoxy)-3,4,5-trihydroxyoxane-2-carboxylic acid
5-(6-hydroxy-4-{5-[(E)-2-[6-hydroxy-3-(3-hydroxyphenyl)-2-phenyl-2,3-dihydro-1-benzofuran-4-yl]ethenyl]-2-(4-hydroxyphenyl)-1-benzofuran-3-yl}-2-phenyl-2,3-dihydro-1-benzofuran-3-yl)benzene-1,3-diol = 3,4,5-trihydroxy-6-[3-hydroxy-5-(6-hydroxy-4-{5-[(E)-2-[6-hydroxy-3-(3-hydroxyphenyl)-2-phenyl-2,3-dihydro-1-benzofuran-4-yl]ethenyl]-2-(4-hydroxyphenyl)-1-benzofuran-3-yl}-2-phenyl-2,3-dihydro-1-benzofuran-3-yl)phenoxy]oxane-2-carboxylic acid
5-(6-hydroxy-4-{5-[(E)-2-[6-hydroxy-3-(3-hydroxyphenyl)-2-phenyl-2,3-dihydro-1-benzofuran-4-yl]ethenyl]-2-(4-hydroxyphenyl)-1-benzofuran-3-yl}-2-phenyl-2,3-dihydro-1-benzofuran-3-yl)benzene-1,3-diol = 6-{[3-(3,5-dihydroxyphenyl)-4-{5-[(E)-2-[6-hydroxy-3-(3-hydroxyphenyl)-2-phenyl-2,3-dihydro-1-benzofuran-4-yl]ethenyl]-2-(4-hydroxyphenyl)-1-benzofuran-3-yl}-2-phenyl-2,3-dihydro-1-benzofuran-6-yl]oxy}-3,4,5-trihydroxyoxane-2-carboxylic acid
5-(6-hydroxy-4-{5-[(E)-2-[6-hydroxy-3-(3-hydroxyphenyl)-2-phenyl-2,3-dihydro-1-benzofuran-4-yl]ethenyl]-2-(4-hydroxyphenyl)-1-benzofuran-3-yl}-2-phenyl-2,3-dihydro-1-benzofuran-3-yl)benzene-1,3-diol = 6-(3-{4-[(E)-2-{3-[3-(3,5-dihydroxyphenyl)-6-hydroxy-2-phenyl-2,3-dihydro-1-benzofuran-4-yl]-2-(4-hydroxyphenyl)-1-benzofuran-5-yl}ethenyl]-6-hydroxy-2-phenyl-2,3-dihydro-1-benzofuran-3-yl}phenoxy)-3,4,5-trihydroxyoxane-2-carboxylic acid
5-(6-hydroxy-4-{5-[(E)-2-[6-hydroxy-3-(3-hydroxyphenyl)-2-phenyl-2,3-dihydro-1-benzofuran-4-yl]ethenyl]-2-(4-hydroxyphenyl)-1-benzofuran-3-yl}-2-phenyl-2,3-dihydro-1-benzofuran-3-yl)benzene-1,3-diol = (3-{4-[(E)-2-{3-[3-(3,5-dihydroxyphenyl)-6-hydroxy-2-phenyl-2,3-dihydro-1-benzofuran-4-yl]-2-(4-hydroxyphenyl)-1-benzofuran-5-yl}ethenyl]-6-hydroxy-2-phenyl-2,3-dihydro-1-benzofuran-3-yl}phenyl)oxidanesulfonic acid
5-{4-[(E)-2-{3-[3-(3,5-dihydroxyphenyl)-6-hydroxy-2-phenyl-2,3-dihydro-1-benzofuran-4-yl]-2-phenyl-1-benzofuran-5-yl}ethenyl]-6-hydroxy-2-phenyl-2,3-dihydro-1-benzofuran-3-yl}benzene-1,3-diol = 6-{[3-(3,5-dihydroxyphenyl)-4-[(E)-2-{3-[3-(3,5-dihydroxyphenyl)-6-hydroxy-2-phenyl-2,3-dihydro-1-benzofuran-4-yl]-2-phenyl-1-benzofuran-5-yl}ethenyl]-2-phenyl-2,3-dihydro-1-benzofuran-6-yl]oxy}-3,4,5-trihydroxyoxane-2-carboxylic acid
5-{4-[(E)-2-{3-[3-(3,5-dihydroxyphenyl)-6-hydroxy-2-phenyl-2,3-dihydro-1-benzofuran-4-yl]-2-phenyl-1-benzofuran-5-yl}ethenyl]-6-hydroxy-2-phenyl-2,3-dihydro-1-benzofuran-3-yl}benzene-1,3-diol = 6-[3-(4-{5-[(E)-2-[3-(3,5-dihydroxyphenyl)-6-hydroxy-2-phenyl-2,3-dihydro-1-benzofuran-4-yl]ethenyl]-2-phenyl-1-benzofuran-3-yl}-6-hydroxy-2-phenyl-2,3-dihydro-1-benzofuran-3-yl)-5-hydroxyphenoxy]-3,4,5-trihydroxyoxane-2-carboxylic acid
5-{4-[(E)-2-{3-[3-(3,5-dihydroxyphenyl)-6-hydroxy-2-phenyl-2,3-dihydro-1-benzofuran-4-yl]-2-phenyl-1-benzofuran-5-yl}ethenyl]-6-hydroxy-2-phenyl-2,3-dihydro-1-benzofuran-3-yl}benzene-1,3-diol = 6-{[3-(3,5-dihydroxyphenyl)-4-(5-{2-[3-(3,5-dihydroxyphenyl)-6-hydroxy-2-phenyl-2,3-dihydro-1-benzofuran-4-yl]ethenyl}-2-phenyl-1-benzofuran-3-yl)-2-phenyl-2,3-dihydro-1-benzofuran-6-yl]oxy}-3,4,5-trihydroxyoxane-2-carboxylic acid
5-{4-[(E)-2-{3-[3-(3,5-dihydroxyphenyl)-6-hydroxy-2-phenyl-2,3-dihydro-1-benzofuran-4-yl]-2-phenyl-1-benzofuran-5-yl}ethenyl]-6-hydroxy-2-phenyl-2,3-dihydro-1-benzofuran-3-yl}benzene-1,3-diol = 6-(3-{4-[(E)-2-{3-[3-(3,5-dihydroxyphenyl)-6-hydroxy-2-phenyl-2,3-dihydro-1-benzofuran-4-yl]-2-phenyl-1-benzofuran-5-yl}ethenyl]-6-hydroxy-2-phenyl-2,3-dihydro-1-benzofuran-3-yl}-5-hydroxyphenoxy)-3,4,5-trihydroxyoxane-2-carboxylic acid
1-(4,5-dihydroxy-7-methoxy-2,2-dimethyl-3,4-dihydro-2H-1-benzopyran-6-yl)-3-(4-hydroxyphenyl)propan-1-one = 6-{4-[3-(4,5-dihydroxy-7-methoxy-2,2-dimethyl-3,4-dihydro-2H-1-benzopyran-6-yl)-3-oxopropyl]phenoxy}-3,4,5-trihydroxyoxane-2-carboxylic acid
1-(4,5-dihydroxy-7-methoxy-2,2-dimethyl-3,4-dihydro-2H-1-benzopyran-6-yl)-3-(4-hydroxyphenyl)propan-1-one = 3,4,5-trihydroxy-6-({4-hydroxy-6-[3-(4-hydroxyphenyl)propanoyl]-7-methoxy-2,2-dimethyl-3,4-dihydro-2H-1-benzopyran-5-yl}oxy)oxane-2-carboxylic acid